One subsystem of iECP_1309, a genome-scale metabolic model of Escherichia coli 536: 271 reactions and 6 genes (part 1 of 2).

reaction | equation | compartment | EC | gene rule | PMID
(R)-Propane-1,2-diol transport via diffusion (extracellular to periplasm) | (R)-Propane-1,2-diol [extracellular space] <=> (R)-Propane-1,2-diol [periplasm] | several | - | ECP_0270 or ECP_0940 or ECP_1402 or ECP_2258 | -
(S)-Propane-1,2-diol transport via diffusion (extracellular to periplasm) | (S)-Propane-1,2-diol [extracellular space] <=> (S)-Propane-1,2-diol [periplasm] | several | - | ECP_0270 or ECP_0940 or ECP_1402 or ECP_2258 | -
23cAMP transport via diffusion (extracellular to periplasm) | 2',3'-Cyclic AMP [extracellular space] <=> 2',3'-Cyclic AMP [periplasm] | several | - | ECP_0270 or ECP_0940 or ECP_1402 or ECP_2258 | -
23cCMP transport via diffusion (extracellular to periplasm) | 2',3'-Cyclic CMP [extracellular space] <=> 2',3'-Cyclic CMP [periplasm] | several | - | ECP_0270 or ECP_0940 or ECP_1402 or ECP_2258 | -
23cGMP transport via diffusion (extracellular to periplasm) | 2',3'-Cyclic GMP [extracellular space] <=> 2',3'-Cyclic GMP [periplasm] | several | - | ECP_0270 or ECP_0940 or ECP_1402 or ECP_2258 | -
23cUMP transport via diffusion (extracellular to periplasm) | 2',3'-Cyclic UMP [extracellular space] <=> 2',3'-Cyclic UMP [periplasm] | several | - | ECP_0270 or ECP_0940 or ECP_1402 or ECP_2258 | -
2,3-diaminopropionate transport via diffusion | 2,3-diaminopropionate [extracellular space] <=> 2,3-diaminopropionate [periplasm] | several | - | ECP_0270 or ECP_0940 or ECP_1402 or ECP_2258 | -
Meso-2,6-Diaminoheptanedioate transport via diffusion (extracellular to periplasm) | Meso-2,6-Diaminoheptanedioate [extracellular space] <=> Meso-2,6-Diaminoheptanedioate [periplasm] | several | - | ECP_0270 or ECP_0940 or ECP_1402 or ECP_2258 | -
Dihydroxyphenylacetaldehyde transport via diffusion (extracellular to periplasm) | 3,4-Dihydroxyphenylacetaldehyde [extracellular space] <=> 3,4-Dihydroxyphenylacetaldehyde [periplasm] | several | - | ECP_0270 or ECP_0940 or ECP_1402 or ECP_2258 | -
3AMP transport via diffusion (extracellular to periplasm) | 3 AMP [extracellular space] <=> 3 AMP [periplasm] | several | - | ECP_0270 or ECP_0940 or ECP_1402 or ECP_2258 | -
3CMP transport via diffusion (extracellular to periplasm) | 3 CMP [extracellular space] <=> 3 CMP [periplasm] | several | - | ECP_0270 or ECP_0940 or ECP_1402 or ECP_2258 | -
3GMP transport via diffusion (extracellular to periplasm) | Guanosine 3 phosphate [extracellular space] <=> Guanosine 3 phosphate [periplasm] | several | - | ECP_0940 or ECP_1402 or ECP_2258 or ECP_0270 | -
3-hydroxypropionate transport via diffusion (extracellular to periplasm) | 3-Hydroxypropanoate [extracellular space] <=> 3-Hydroxypropanoate [periplasm] | several | - | ECP_1402 or ECP_0940 or ECP_2258 or ECP_0270 | -
LalaDgluMdap (tripeptide) transport via diffusion (extracellular to periplasm) | L-alanine-D-glutamate-meso-2,6-diaminoheptanedioate [extracellular space] <=> L-alanine-D-glutamate-meso-2,6-diaminoheptanedioate [periplasm] | several | - | ECP_0270 or ECP_0940 or ECP_1402 or ECP_2258 | -
3UMP transport via diffusion (extracellular to periplasm) | 3 UMP [extracellular space] <=> 3 UMP [periplasm] | several | - | ECP_0270 or ECP_0940 or ECP_1402 or ECP_2258 | -
4-hydroxyphenylacetaldehyde transport via diffusion (extracellular to periplasm) | 4-Hydroxyphenylacetaldehyde [extracellular space] <=> 4-Hydroxyphenylacetaldehyde [periplasm] | several | - | ECP_0270 or ECP_0940 or ECP_1402 or ECP_2258 | -
LalaDgluMdapDala (pentapeptide) transport via diffusion (extracellular to periplasm) | L-alanine-D-glutamate-meso-2,6-diaminoheptanedioate-D-alanine [extracellular space] <=> L-alanine-D-glutamate-meso-2,6-diaminoheptanedioate-D-alanine [periplasm] | several | - | ECP_0270 or ECP_0940 or ECP_1402 or ECP_2258 | -
Acetoacetate transport via diffusion (extracellular to periplasm) | Acetoacetate [extracellular space] <=> Acetoacetate [periplasm] | several | - | ECP_0270 or ECP_0940 or ECP_1402 or ECP_2258 | -
Acetaldehyde transport via diffusion (extracellular to periplasm) | Acetaldehyde [extracellular space] <=> Acetaldehyde [periplasm] | several | - | ECP_0270 or ECP_0940 or ECP_1402 or ECP_2258 | -
5-Dehydro-D-gluconate transport via diffusion (extracellular to periplasm) | 5-Dehydro-D-gluconate [extracellular space] <=> 5-Dehydro-D-gluconate [periplasm] | several | - | ECP_0270 or ECP_0940 or ECP_2258 or ECP_1402 | -
5-Methylthio-D-ribose transport via proton diffusion (extracellular to periplasm) | 5-Methylthio-D-ribose [extracellular space] <=> 5-Methylthio-D-ribose [periplasm] | several | - | ECP_1402 or ECP_0940 or ECP_2258 or ECP_0270 | -
N-acetyl-D-galactosamine 1-phosphate transport via diffusion (extracellular to periplasm) | N-Acetyl-D-galactosamine 1-phosphate [extracellular space] <=> N-Acetyl-D-galactosamine 1-phosphate [periplasm] | several | - | ECP_0270 or ECP_0940 or ECP_1402 or ECP_2258 | -
N-acetyl-D-galactosamine transport via diffusion (extracellular to periplasm) | N-Acetyl-D-galactosamine [extracellular space] <=> N-Acetyl-D-galactosamine [periplasm] | several | - | ECP_0270 or ECP_0940 or ECP_1402 or ECP_2258 | -
N-acetyl-D-glucosamine 1-phosphate transport via diffusion (extracellular to periplasm) | N-Acetyl-D-glucosamine 1-phosphate [extracellular space] <=> N-Acetyl-D-glucosamine 1-phosphate [periplasm] | several | - | ECP_0270 or ECP_0940 or ECP_1402 or ECP_2258 | -
N-Acetyl-D-glucosamine transport via diffusion (extracellular to periplasm) | N-Acetyl-D-glucosamine [extracellular space] <=> N-Acetyl-D-glucosamine [periplasm] | several | - | ECP_0270 or ECP_0940 or ECP_1402 or ECP_2258 | -
N-acetyl-D-mannosamine transport via diffusion (extracellular to periplasm) | N-Acetyl-D-mannosamine [extracellular space] <=> N-Acetyl-D-mannosamine [periplasm] | several | - | ECP_0270 or ECP_0940 or ECP_1402 or ECP_2258 | -
4-aminobutyrate transport via diffusion (extracellular to periplasm) | 4-Aminobutanoate [extracellular space] <=> 4-Aminobutanoate [periplasm] | several | - | ECP_0270 or ECP_0940 or ECP_1402 or ECP_2258 | -
N-acetylmuramate transport via diffusion (extracellular to periplasm) | N-Acetylmuramate [extracellular space] => N-Acetylmuramate [periplasm] | several | - | ECP_0270 or ECP_0940 or ECP_1402 or ECP_2258 | -
O-Acetyl-L-serine transport via diffusion (extracellular to periplasm) | O-Acetyl-L-serine [extracellular space] <=> O-Acetyl-L-serine [periplasm] | several | - | ECP_1402 or ECP_2258 or ECP_0270 or ECP_0940 | -
Acetate transport via diffusion (extracellular to periplasm) | Acetate [extracellular space] <=> Acetate [periplasm] | several | - | ECP_0270 or ECP_0940 or ECP_1402 or ECP_2258 | -
Adenine transport via diffusion (extracellular to periplasm) | Adenine [extracellular space] <=> Adenine [periplasm] | several | - | ECP_0270 or ECP_0940 or ECP_1402 or ECP_2258 | -
Alpha-ketoglutarate transport via diffusion (extracellular to periplasm) | 2-Oxoglutarate [extracellular space] <=> 2-Oxoglutarate [periplasm] | several | - | ECP_0270 or ECP_0940 or ECP_1402 or ECP_2258 | -
D-alanyl-D-alanine (DalaDala) transport via diffusion (extracellular to periplasm) | D-Alanyl-D-alanine [extracellular space] <=> D-Alanyl-D-alanine [periplasm] | several | - | ECP_0270 or ECP_0940 or ECP_1402 or ECP_2258 | -
L-alanine transport via diffusion (extracellular to periplasm) | L-Alanine [extracellular space] <=> L-Alanine [periplasm] | several | - | ECP_0270 or ECP_0940 or ECP_1402 or ECP_2258 | -
Allantoin transport via diffusion (extracellular to periplasm) | Allantoin [extracellular space] <=> Allantoin [periplasm] | several | - | ECP_0270 or ECP_0940 or ECP_1402 or ECP_2258 | -
Agmatine transport via diffusion (extracellular to periplasm) | Agmatine [extracellular space] <=> Agmatine [periplasm] | several | - | ECP_0270 or ECP_0940 or ECP_1402 or ECP_2258 | -
Allose transport via diffusion (extracellular to periplasm) | D-Allose [extracellular space] <=> D-Allose [periplasm] | several | - | ECP_0270 or ECP_0940 or ECP_1402 or ECP_2258 | -
AMP transport via diffusion (extracellular to periplasm) | AMP [extracellular space] <=> AMP [periplasm] | several | - | ECP_2258 or ECP_0940 or ECP_1402 or ECP_0270 | -
GlcNAc-anhMurNAc transport via diffusion (extracellular to periplasm) | N-Acetyl-D-glucosamine(anhydrous)N-Acetylmuramic acid [extracellular space] <=> N-Acetyl-D-glucosamine(anhydrous)N-Acetylmuramic acid [periplasm] | several | - | ECP_0270 or ECP_0940 or ECP_1402 or ECP_2258 | -
L-aspartate transport via diffusion (extracellular to periplasm) | L-Aspartate [extracellular space] <=> L-Aspartate [periplasm] | several | - | ECP_0270 or ECP_0940 or ECP_1402 or ECP_2258 | -
Cadmium (Cd+2) transport via diffusion (extracellular to periplasm) | Cadmium [extracellular space] <=> Cadmium [periplasm] | several | - | ECP_0270 or ECP_0940 or ECP_1402 or ECP_2258 | -
Beta-alanine transport via diffusion (extracellular to periplasm) | Beta-Alanine [extracellular space] <=> Beta-Alanine [periplasm] | several | - | ECP_0270 or ECP_0940 or ECP_1402 or ECP_2258 | -
Biotin transport via diffusion (extracellular to periplasm) | Biotin [extracellular space] <=> Biotin [periplasm] | several | - | ECP_2258 or ECP_1402 or ECP_0270 or ECP_0940 | -
Butanesulfonate transport via diffusion (extracellular to periplasm) | Butanesulfonate [extracellular space] <=> Butanesulfonate [periplasm] | several | - | ECP_0270 or ECP_0940 or ECP_1402 or ECP_2258 | -
Butyrate transport via diffusion (extracellular to periplasm) | Butyrate (n-C4:0) [extracellular space] <=> Butyrate (n-C4:0) [periplasm] | several | - | ECP_0270 or ECP_0940 or ECP_1402 or ECP_2258 | -
L-Cysteinylglycine transport via diffusion (extracellular to periplasm) | Cys Gly [extracellular space] <=> Cys Gly [periplasm] | several | - | ECP_0270 or ECP_0940 or ECP_1402 or ECP_2258 | -
Choline transport via diffusion (extracellular to periplasm) | Choline [extracellular space] <=> Choline [periplasm] | several | - | ECP_0270 or ECP_0940 or ECP_1402 or ECP_2258 | -
Calcium (Ca+2) transport via diffusion (extracellular to periplasm) | Calcium [extracellular space] <=> Calcium [periplasm] | several | 3.6.3.8 | ECP_0270 or ECP_0940 or ECP_1402 or ECP_2258 | -
Chitobiose transport via diffusion (extracellular to periplasm) | N,N'-diacetylchitobiose [extracellular space] <=> N,N'-diacetylchitobiose [periplasm] | several | - | ECP_2258 or ECP_0940 or ECP_1402 or ECP_0270 | -
Citrate transport via diffusion (extracellular to periplasm) | Citrate [extracellular space] <=> Citrate [periplasm] | several | - | ECP_0270 or ECP_0940 or ECP_1402 or ECP_2258 | -
CO2 transport via diffusion (extracellular to periplasm) | CO2 [extracellular space] <=> CO2 [periplasm] | several | - | ECP_0270 or ECP_0940 or ECP_1402 or ECP_2258 | -
Cobalt (Co+2) transport via diffusion (extracellular to periplasm) | Co2+ [extracellular space] <=> Co2+ [periplasm] | several | - | ECP_0270 or ECP_0940 or ECP_1402 or ECP_2258 | -
Chloride (Cl-1) transport via diffusion (extracellular to periplasm) | Chloride [extracellular space] <=> Chloride [periplasm] | several | - | ECP_0270 or ECP_0940 or ECP_1402 or ECP_2258 | -
CMP transport via diffusion (extracellular to periplasm) | CMP [extracellular space] <=> CMP [periplasm] | several | - | ECP_0270 or ECP_0940 or ECP_1402 or ECP_2258 | -
Chloramphenicol transport via diffusion (extracellular to periplasm) | Chloramphenicol [extracellular space] <=> Chloramphenicol [periplasm] | several | - | ECP_1402 or ECP_2258 or ECP_0940 or ECP_0270 | -
Arbutin transport via diffusion (extracellular to periplasm) | Arbutin [extracellular space] => Arbutin [periplasm] | several | - | ECP_2258 or ECP_1402 or ECP_0270 or ECP_0940 | -
Cyanide transport via diffusion (extracellular to periplasm) | Hydrogen cyanide [extracellular space] <=> Hydrogen cyanide [periplasm] | several | - | ECP_0270 or ECP_0940 or ECP_1402 or ECP_2258 | -
Cyanate transport via diffusion (extracellular to periplasm) | Cyanate [extracellular space] <=> Cyanate [periplasm] | several | - | ECP_0270 or ECP_0940 or ECP_1402 or ECP_2258 | -
D-cysteine transport via diffusion (extracellular to periplasm) | D-Cysteine [extracellular space] <=> D-Cysteine [periplasm] | several | - | ECP_0270 or ECP_0940 or ECP_1402 or ECP_2258 | -
L-cysteine transport via diffusion (extracellular to periplasm) | L-Cysteine [extracellular space] <=> L-Cysteine [periplasm] | several | - | ECP_0270 or ECP_0940 or ECP_1402 or ECP_2258 | -
L-arabinose transport via diffusion (extracellular to periplasm) | L-Arabinose [extracellular space] <=> L-Arabinose [periplasm] | several | - | ECP_0270 or ECP_0940 or ECP_1402 or ECP_2258 | -
D-carnitine transport via diffusion (extracellular to periplasm) | D-Carnitine [extracellular space] <=> D-Carnitine [periplasm] | several | - | ECP_1402 or ECP_2258 or ECP_0940 or ECP_0270 | -
Cytidine transport via diffusion (extracellular to periplasm) | Cytidine [extracellular space] <=> Cytidine [periplasm] | several | - | ECP_0270 or ECP_0940 or ECP_1402 or ECP_2258 | -
L-carnitine transport via diffusion (extracellular to periplasm) | L-Carnitine [extracellular space] <=> L-Carnitine [periplasm] | several | - | ECP_0270 or ECP_0940 or ECP_1402 or ECP_2258 | -
D-lactate transport via diffusion (extracellular to periplasm) | D-Lactate [extracellular space] <=> D-Lactate [periplasm] | several | - | ECP_0270 or ECP_0940 or ECP_1402 or ECP_2258 | -
Cytosine transport via diffusion (extracellular to periplasm) | Cytosine [extracellular space] <=> Cytosine [periplasm] | several | - | ECP_0270 or ECP_0940 or ECP_1402 or ECP_2258 | -
Copper (Cu+2) transport via diffusion (extracellular to periplasm) | Copper [extracellular space] <=> Copper [periplasm] | several | - | ECP_2258 or ECP_0270 or ECP_0940 or ECP_1402 | -
D-Alanine transport via diffusion (extracellular to periplasm) | D-Alanine [extracellular space] <=> D-Alanine [periplasm] | several | - | ECP_0270 or ECP_0940 or ECP_1402 or ECP_2258 | -
Copper (Cu+1) transport via diffusion (extracellular to periplasm) | Cu+ [extracellular space] <=> Cu+ [periplasm] | several | - | ECP_0270 or ECP_0940 or ECP_1402 or ECP_2258 | -
DAMP transport via diffusion (extracellular to periplasm) | DAMP [extracellular space] <=> DAMP [periplasm] | several | - | ECP_0270 or ECP_0940 or ECP_1402 or ECP_2258 | -
DCMP transport via diffusion (extracellular to periplasm) | DCMP [extracellular space] <=> DCMP [periplasm] | several | - | ECP_0270 or ECP_0940 or ECP_1402 or ECP_2258 | -
1,5-Diaminopentane transport via diffusion (extracellular to periplasm) | 1,5-Diaminopentane [extracellular space] <=> 1,5-Diaminopentane [periplasm] | several | - | ECP_0270 or ECP_0940 or ECP_1402 or ECP_2258 | -
2-dehydro-3-deoxy-D-gluconate transport via diffusion (extracellular to periplasm) | 2-Dehydro-3-deoxy-D-gluconate [extracellular space] <=> 2-Dehydro-3-deoxy-D-gluconate [periplasm] | several | - | ECP_0940 or ECP_1402 or ECP_2258 or ECP_0270 | -
L-arginine transport via diffusion (extracellular to periplasm) | L-Arginine [extracellular space] <=> L-Arginine [periplasm] | several | - | ECP_0270 or ECP_0940 or ECP_1402 or ECP_2258 | -
DGMP transport via diffusion (extracellular to periplasm) | DGMP [extracellular space] <=> DGMP [periplasm] | several | - | ECP_0270 or ECP_0940 or ECP_1402 or ECP_2258 | -
Decanoate transport via diffusion (extracellular to periplasm) | Decanoate (n-C10:0) [extracellular space] <=> Decanoate (n-C10:0) [periplasm] | several | - | ECP_0270 or ECP_0940 or ECP_1402 or ECP_2258 | -
Deoxyguanosine transport via diffusion (extracellular to periplasm) | Deoxyguanosine [extracellular space] <=> Deoxyguanosine [periplasm] | several | - | ECP_0270 or ECP_0940 or ECP_1402 or ECP_2258 | -
Dimethyl sulfoxide transport via diffusion (extracellular to periplasm) | Dimethyl sulfoxide [extracellular space] <=> Dimethyl sulfoxide [periplasm] | several | - | ECP_0270 or ECP_0940 or ECP_1402 or ECP_2258 | -
Dihydroxyacetone transport via diffusion (extracellular to periplasm) | Dihydroxyacetone [extracellular space] <=> Dihydroxyacetone [periplasm] | several | - | ECP_0270 or ECP_0940 or ECP_1402 or ECP_2258 | -
Dimethyl sulfide transport via diffusion (extracellular to periplasm) | Dimethyl sulfide [extracellular space] <=> Dimethyl sulfide [periplasm] | several | - | ECP_0270 or ECP_0940 or ECP_1402 or ECP_2258 | -
Dopamine transport via diffusion (extracellular to periplasm) | Dopamine [extracellular space] <=> Dopamine [periplasm] | several | - | ECP_0270 or ECP_0940 or ECP_1402 or ECP_2258 | -
L-ascorbate transport via diffusion (extracellular to periplasm) | L-Ascorbate [extracellular space] <=> L-Ascorbate [periplasm] | several | - | ECP_0270 or ECP_0940 or ECP_1402 or ECP_2258 | -
Doxorubicin transport via diffusion (extracellular to periplasm) | Doxorubicin [extracellular space] <=> Doxorubicin [periplasm] | several | - | ECP_1402 or ECP_2258 or ECP_0940 or ECP_0270 | -
D-serine transport via diffusion (extracellular to periplasm) | D-Serine [extracellular space] <=> D-Serine [periplasm] | several | - | ECP_0270 or ECP_0940 or ECP_1402 or ECP_2258 | -
DTMP transport via diffusion (extracellular to periplasm) | DTMP [extracellular space] <=> DTMP [periplasm] | several | - | ECP_0270 or ECP_0940 or ECP_1402 or ECP_2258 | -
DUMP transport via diffusion (extracellular to periplasm) | DUMP [extracellular space] <=> DUMP [periplasm] | several | - | ECP_0270 or ECP_0940 or ECP_1402 or ECP_2258 | -
DIMP transport via diffusion (extracellular to periplasm) | DIMP C10H12N4O7P [extracellular space] <=> DIMP C10H12N4O7P [periplasm] | several | - | ECP_0270 or ECP_0940 or ECP_1402 or ECP_2258 | -
Deoxyinosine transport via diffusion (extracellular to periplasm) | Deoxyinosine [extracellular space] <=> Deoxyinosine [periplasm] | several | - | ECP_0270 or ECP_0940 or ECP_1402 or ECP_2258 | -
L-asparagine transport via diffusion (extracellular to periplasm) | L-Asparagine [extracellular space] <=> L-Asparagine [periplasm] | several | - | ECP_0270 or ECP_0940 or ECP_1402 or ECP_2258 | -
Arsenite transport via diffusion (extracellular to periplasm) | Arsenite [extracellular space] <=> Arsenite [periplasm] | several | - | ECP_0270 or ECP_0940 or ECP_1402 or ECP_2258 | -
Ethanolamine transport via diffusion (extracellular) | Ethanolamine [extracellular space] <=> Ethanolamine [periplasm] | several | - | ECP_0270 or ECP_0940 or ECP_1402 or ECP_2258 | -
Ethanesulfonate transport via diffusion (extracellular to periplasm) | Ethanesulfonate [extracellular space] <=> Ethanesulfonate [periplasm] | several | - | ECP_0270 or ECP_0940 or ECP_1402 or ECP_2258 | -
Ethanol transport via diffusion (extracellular to periplasm) | Ethanol [extracellular space] <=> Ethanol [periplasm] | several | - | ECP_0270 or ECP_0940 or ECP_1402 or ECP_2258 | -
Formaldehyde transport via diffusion (extracellular to periplasm) | Formaldehyde [extracellular space] <=> Formaldehyde [periplasm] | several | - | ECP_0270 or ECP_0940 or ECP_1402 or ECP_2258 | -
Fructose 6-phosphate transport via diffusion (extracellular to periplasm) | D-Fructose 6-phosphate [extracellular space] <=> D-Fructose 6-phosphate [periplasm] | several | - | ECP_0270 or ECP_0940 or ECP_1402 or ECP_2258 | -
Formate transport via diffusion (extracellular to periplasm) | Formate [extracellular space] <=> Formate [periplasm] | several | - | ECP_0270 or ECP_0940 or ECP_1402 or ECP_2258 | -
Fructoselysine transporter via diffusion (extracellular) | Fructoselysine [extracellular space] <=> Fructoselysine [periplasm] | several | - | ECP_0270 or ECP_0940 or ECP_1402 or ECP_2258 | -
D-fructuronate transport via diffusion (extracellular) | D-Fructuronate [extracellular space] <=> D-Fructuronate [periplasm] | several | - | ECP_0270 or ECP_0940 or ECP_1402 or ECP_2258 | -
D-fructose transport via diffusion (extracellular to periplasm) | D-Fructose [extracellular space] <=> D-Fructose [periplasm] | several | - | ECP_0270 or ECP_0940 or ECP_1402 or ECP_2258 | -
L-fucose transport via diffusion (extracellular to periplasm) | L-Fucose [extracellular space] <=> L-Fucose [periplasm] | several | - | ECP_0270 or ECP_0940 or ECP_1402 or ECP_2258 | -
Fumarate transport via diffusion (extracellular to periplasm) | Fumarate [extracellular space] <=> Fumarate [periplasm] | several | - | ECP_0270 or ECP_0940 or ECP_1402 or ECP_2258 | -
Fusidic acid transport via diffusion (extracellular to periplasm) | Fusidic acid [extracellular space] <=> Fusidic acid [periplasm] | several | - | ECP_1402 or ECP_2258 or ECP_0940 or ECP_0270 | -
D-glucose 1-phosphate transport via diffusion | D-Glucose 1-phosphate [extracellular space] <=> D-Glucose 1-phosphate [periplasm] | several | - | ECP_0270 or ECP_0940 or ECP_1402 or ECP_2258 | -
Glycero-3-phosphocholine transport via diffusion (extracellular to periplasm) | Sn-Glycero-3-phosphocholine [extracellular space] <=> Sn-Glycero-3-phosphocholine [periplasm] | several | - | ECP_0270 or ECP_0940 or ECP_1402 or ECP_2258 | -
D-glucosamine transport via diffusion (extracellular to periplasm) | D-Glucosamine [extracellular space] <=> D-Glucosamine [periplasm] | several | - | ECP_0270 or ECP_0940 or ECP_1402 or ECP_2258 | -
Glycero-3-phosphoethanolamine transport via diffusion (extracellular to periplasm) | Sn-Glycero-3-phosphoethanolamine [extracellular space] <=> Sn-Glycero-3-phosphoethanolamine [periplasm] | several | - | ECP_0940 or ECP_1402 or ECP_2258 or ECP_0270 | -
Gamma-butyrobetaine transport via diffusion (extracellular to periplasm) | Gamma-butyrobetaine [extracellular space] <=> Gamma-butyrobetaine [periplasm] | several | - | ECP_0270 or ECP_0940 or ECP_1402 or ECP_2258 | -
Glycerophoglycerol transport via diffusion (extracellular to periplasm) | Glycerophosphoglycerol [extracellular space] <=> Glycerophosphoglycerol [periplasm] | several | - | ECP_0270 or ECP_0940 or ECP_1402 or ECP_2258 | -
Glycero-3-phospho-1-inositol transport via diffusion (extracellular to periplasm) | Sn-Glycero-3-phospho-1-inositol [extracellular space] <=> Sn-Glycero-3-phospho-1-inositol [periplasm] | several | - | ECP_0270 or ECP_0940 or ECP_1402 or ECP_2258 | -
Glycerophosphserine transport via diffusion (extracellular to periplasm) | Glycerophosphoserine [extracellular space] <=> Glycerophosphoserine [periplasm] | several | - | ECP_0270 or ECP_0940 or ECP_1402 or ECP_2258 | -
GDP transport via diffusion (extracellular to periplasm) | GDP [extracellular space] <=> GDP [periplasm] | several | - | ECP_1402 or ECP_2258 or ECP_0940 or ECP_0270 | -
Glucose 6-phosphate transport via diffusion (extracellular to periplasm) | D-Glucose 6-phosphate [extracellular space] <=> D-Glucose 6-phosphate [periplasm] | several | - | ECP_0270 or ECP_0940 or ECP_1402 or ECP_2258 | -
D-galactose 1-phosphate transport via diffusion (extracellular to periplasm) | Alpha-D-Galactose 1-phosphate [extracellular space] <=> Alpha-D-Galactose 1-phosphate [periplasm] | several | - | ECP_0270 or ECP_0940 or ECP_1402 or ECP_2258 | -
Beta D-galactose transport via diffusion (extracellular to periplasm) | Beta D-Galactose [extracellular space] <=> Beta D-Galactose [periplasm] | several | - | ECP_0270 or ECP_0940 or ECP_1402 or ECP_2258 | -
D-gluconate transport via diffusion (extracellular to periplasm) | D-Gluconate [extracellular space] <=> D-Gluconate [periplasm] | several | - | ECP_0270 or ECP_0940 or ECP_1402 or ECP_2258 | -
L-galactonate transport via diffusion (extracellular to periplasm) | L-Galactonate [extracellular space] <=> L-Galactonate [periplasm] | several | - | ECP_2258 or ECP_1402 or ECP_0940 or ECP_0270 | -
D-glucarate transport via diffusion (extracellular to periplasm) | D-Glucarate [extracellular space] <=> D-Glucarate [periplasm] | several | - | ECP_0270 or ECP_0940 or ECP_1402 or ECP_2258 | -
D-galactonate transport via diffusion (extracellular to periplasm) | D-Galactonate [extracellular space] <=> D-Galactonate [periplasm] | several | - | ECP_0270 or ECP_0940 or ECP_1402 or ECP_2258 | -
D-galactarte transport via diffusion (extracellular to periplasm) | D-Galactarate [extracellular space] <=> D-Galactarate [periplasm] | several | - | ECP_0270 or ECP_0940 or ECP_1402 or ECP_2258 | -
D-glucuronate 1-phosphate transport via diffusion (extracellular to periplasm) | D-Glucuronate 1-phosphate [extracellular space] <=> D-Glucuronate 1-phosphate [periplasm] | several | - | ECP_0270 or ECP_0940 or ECP_1402 or ECP_2258 | -
D-glucuronat transport via diffusion (extracellular to periplasm) | D-Glucuronate [extracellular space] <=> D-Glucuronate [periplasm] | several | - | ECP_0270 or ECP_0940 or ECP_1402 or ECP_2258 | -
Galactitol transport via diffusion (extracellular to periplasm) | Galactitol [extracellular space] <=> Galactitol [periplasm] | several | - | ECP_0270 or ECP_0940 or ECP_1402 or ECP_2258 | -
Glucose transport via diffusion (extracellular to periplasm) | D-Glucose [extracellular space] <=> D-Glucose [periplasm] | several | - | ECP_0270 or ECP_0940 or ECP_1402 or ECP_2258 | -
D-galacturonate transport via diffusion (extracellular to periplasm) | D-Galacturonate [extracellular space] <=> D-Galacturonate [periplasm] | several | - | ECP_0270 or ECP_0940 or ECP_1402 or ECP_2258 | -
D-galactose transport via diffusion (extracellular to periplasm) | D-Galactose [extracellular space] <=> D-Galactose [periplasm] | several | - | ECP_0270 or ECP_0940 or ECP_1402 or ECP_2258 | -
D-glucosamine 6-phosphate transport via diffusion (extracellular to periplasm) | D-Glucosamine 6-phosphate [extracellular space] <=> D-Glucosamine 6-phosphate [periplasm] | several | - | ECP_0270 or ECP_0940 or ECP_1402 or ECP_2258 | -
L-glutamine transport via diffusion (extracellular to periplasm) | L-Glutamine [extracellular space] <=> L-Glutamine [periplasm] | several | - | ECP_0270 or ECP_0940 or ECP_1402 or ECP_2258 | -
L-glutamate transport via diffusion (extracellular to periplasm) | L-Glutamate [extracellular space] <=> L-Glutamate [periplasm] | several | - | ECP_0270 or ECP_0940 or ECP_1402 or ECP_2258 | -
Glyceraldehyde transport via diffusion (extracellular to periplasm) | D-Glyceraldehyde [extracellular space] <=> D-Glyceraldehyde [periplasm] | several | - | ECP_0270 or ECP_0940 or ECP_1402 or ECP_2258 | -
Iron (II) transport via diffusion (extracellular to periplasm) | Fe2+ [extracellular space] <=> Fe2+ [periplasm] | several | - | ECP_0270 or ECP_0940 or ECP_1402 or ECP_2258 | -
Glycine betaine transport via diffusion (extracellular to periplasm) | Glycine betaine [extracellular space] <=> Glycine betaine [periplasm] | several | - | ECP_0270 or ECP_0940 or ECP_1402 or ECP_2258 | -
Glycerol-2-phosphate transport via diffusion (extracellular to periplasm) | Glycerol 2-phosphate [extracellular space] <=> Glycerol 2-phosphate [periplasm] | several | - | ECP_2258 or ECP_0270 or ECP_0940 or ECP_1402 | -
Glycerol-3-phosphate transport via diffusion (extracellular to periplasm) | Glycerol 3-phosphate [extracellular space] <=> Glycerol 3-phosphate [periplasm] | several | - | ECP_0270 or ECP_0940 or ECP_1402 or ECP_2258 | -

Subsystem: Transport, Outer Membrane Porin